DNA polymerase III clamp loader complex
Organism: Escherichia coli K-12
Complex Portal accession: CPX-1926
Also called: DNA polymerase III clamp-loader complex; DNA polymerase III DnaX subcomplex; clamp-loader; clamp loader; clamp-loader complex; clamp loader complex; clamp loading complex; clamp-loading complex; clamp-loader apparatus; clamp loader apparatus; DnaX complex; gamma complex; tau complex; DnaX complex clamp loader; DnaX complex clamp-loader; DNA polymerase III holoenzyme DnaX complex; clamp-loader gamma complex; gamma complex clamp-loader; gamma complex clamp loader; processivity clamp loader gamma complex; processivity clamp-loader gamma complex; clamp loader machinery; clamp-loader machinery
Assembly: Heteroheptamer

A member of the AAA+ family of ATPases which utilizes ATP hydrolysis to load the sliding clamp onto the DNA at the primer template junction. The holA/delta subunit is responsible for clamp binding and opening. holB/delta' acts as a stator and stabilizes the interaction of holA with the sliding clamp. The tau (P06710-1) and gamma (P06710-2) subunits are active ATPases. The clamp loading function of the tau and gamma subunits is interchangeable but only tau oligomerizes Pol III. Each dnaX subunit binds one molecule of ATP, and the clamp loader binds and hydrolyses three ATP molecules for each loading cycle.The holD/psi and holC/chi subunits bridge the clamp loader complex with the SSB complex (CPX-1928).

Gene Ontology: DNA replication (GO:0006260); DNA binding (GO:0003677); DNA polymerase III, clamp loader complex (GO:0043846); DNA clamp loader activity (GO:0003689)

Components:
- dnaX (DNA polymerase III subunit tau, UniProt P06710), 3 copies
- holA (DNA polymerase III subunit delta, UniProt P28630), 1 copy
- holB (DNA polymerase III subunit delta', UniProt P28631), 1 copy
- holD (DNA polymerase III subunit psi, UniProt P28632), 1 copy
- holC (DNA polymerase III subunit chi, UniProt P28905), 1 copy

EC: 2.7.7.7
Rhea reactions: RHEA:22508
PDB structures: 3sxu, 3glh, 3glf, 3gli, 1em8
Evidence: physical interaction evidence used in manual assertion (ECO:0000353); intact:EBI-6466570
References: PMID 21820444, PMID 20413500, PMID 21675919